Heme biosynthesis

Organism: multiple species (generic pathway)
Source: PANTHER Pathway P02746

The biosynthesis of heme, a Fe+2 containing cofactor critical for the binding and transport of oxygen.
Website=www.biocyc.org/Ecoli/Pathways/
Reference: Biochemistry (text) Voet and Voet

Steps (the source gives no order; links and order are inferred where one step's product is used by another):

1. State transition
Inputs: NADPH + glutamyl-tRNAglu
Outputs: glutamate-1-semialdehyde + tRNAglu + NADP
Catalyst: Glutamyl-tRNA reductase
Next: step 3, step 2

2. State transition
Inputs: glutamate + ATP + tRNAglu
Outputs: AMP + PPi + glutamyl-tRNAglu
Catalyst: Glutamyl-tRNA-synthetase
Where:
  Glutamyl-tRNA-synthetase: family of Homo sapiens EPRS1, EARS2, QARS1; Anopheles gambiae 1273396, 1279691, 1273018; Aquifex aeolicus VF5 gltX; Arabidopsis thaliana OVA3, OVA9, At5g26710; Bacillus subtilis subsp. subtilis str. 168 gltX; Bos taurus QARS1, EPRS1; Caenorhabditis elegans ears-1, qars-1, ears-2; Canis lupus familiaris QARS1, EPRS1; Chlamydia trachomatis D/UW-3/CX gltX; Deinococcus radiodurans R1 = ATCC 13939 = DSM 20539 gltX, gluQ, glnS; Dictyostelium discoideum mgluS; Drosophila melanogaster GlnRS, GluRS-m, GluProRS; Escherichia coli K-12 glnS, gluQ, gltX; Fusobacterium nucleatum subsp. nucleatum ATCC 25586 A0ABM6TSH5; Halobacterium salinarum NRC-1 gltX; Macaca mulatta EARS2, QARS1, EPRS1; Methanocaldococcus jannaschii DSM 2661 gltX; Methanosarcina acetivorans C2A gltX; Mus musculus Eprs1, Qars1, Ears2; Mycobacterium tuberculosis H37Rv gltX; Oryza sativa Japonica Group Os01g0271200, Os10g0369000, Os01g0185200; Pan troglodytes QARS1, EPRS1, EARS2; Pseudomonas aeruginosa PAO1 gltX, glnS, gluQ; Pyrobaculum aerophilum str. IM2 gltX; Rattus norvegicus Gga2, Eprs1; Saccharolobus solfataricus P2 gltX; Saccharomyces cerevisiae S288C MSE1, GLN4, GUS1; Schizosaccharomyces pombe 972h- mse1, qrs1, gus1; Streptomyces coelicolor A3(2) gltX; Synechocystis sp. PCC 6803 substr. Kazusa gltX; Thermotoga maritima MSB8 gltX2, gltX1
Next: step 1

3. State transition
Inputs: glutamate-1-semialdehyde
Outputs: 5-amino-levulinate
Catalyst: Glutamate-1-semialdehyde aminotransferase
Where:
  Glutamate-1-semialdehyde aminotransferase: family of Aquifex aeolicus VF5 hemL; Arabidopsis thaliana GSA2, GSA1; Bacillus subtilis subsp. subtilis str. 168 gsaB, hemL; Chlamydia trachomatis D/UW-3/CX hemL; Chlamydomonas reinhardtii CHLRE_03g158000v5; Deinococcus radiodurans R1 = ATCC 13939 = DSM 20539 hemL; Escherichia coli K-12 hemL; Fusobacterium nucleatum subsp. nucleatum ATCC 25586 hemL; Halobacterium salinarum NRC-1 hemL; Methanocaldococcus jannaschii DSM 2661 hemL; Methanosarcina acetivorans C2A hemL; Mycobacterium tuberculosis H37Rv hemL; Oryza sativa Japonica Group GSA; Pseudomonas aeruginosa PAO1 hemL; Pyrobaculum aerophilum str. IM2 hemL; Saccharolobus solfataricus P2 hemL; Schizosaccharomyces pombe 972h- SPCC417.11c; Streptomyces coelicolor A3(2) hemL; Synechocystis sp. PCC 6803 substr. Kazusa hemL
Next: step 4

4. State transition
Inputs: 5-amino-levulinate
Outputs: H2O + porphobilinogen
Catalyst: porphobilinogen synthase
Where:
  porphobilinogen synthase: family of Homo sapiens ALAD; Anopheles gambiae 1271017; Aquifex aeolicus VF5 hemB; Arabidopsis thaliana HEMB1, HEMB2; Bacillus subtilis subsp. subtilis str. 168 hemB; Bos taurus ALAD; Bradyrhizobium diazoefficiens USDA 110 hemB; Canis lupus familiaris ALAD; Chlamydia trachomatis D/UW-3/CX hemB; Chlamydomonas reinhardtii CHLRE_02g091050v5; Deinococcus radiodurans R1 = ATCC 13939 = DSM 20539 DR_2160; Drosophila melanogaster Pbgs; Escherichia coli K-12 hemB; Fusobacterium nucleatum subsp. nucleatum ATCC 25586 C7Y58_05370; Halobacterium salinarum NRC-1 hem2; Macaca mulatta ALAD; Methanocaldococcus jannaschii DSM 2661 hemB; Methanosarcina acetivorans C2A hemB; Mus musculus Alad; Mycobacterium tuberculosis H37Rv hemB; Pan troglodytes ALAD; Plasmodium falciparum 3D7 PF3D7_1440300; Pseudomonas aeruginosa PAO1 hemB; Pyrobaculum aerophilum str. IM2 PAE0583; Rattus norvegicus Alad; Saccharolobus solfataricus P2 SSO0181; Saccharomyces cerevisiae S288C HEM2; Schizosaccharomyces pombe 972h- hem2; Streptomyces coelicolor A3(2) hemB; Synechocystis sp. PCC 6803 substr. Kazusa hemB
Next: step 5

5. State transition
Inputs: H2O + porphobilinogen
Outputs: NH3 + hydroxymethylbilane
Catalyst: Hydroxymethylbilane synthase
Where:
  Hydroxymethylbilane synthase: family of Homo sapiens HMBS; Aquifex aeolicus VF5 hemC; Bacillus subtilis subsp. subtilis str. 168 hemC; Bos taurus HMBS; Candida albicans SC5314 HEM3; Canis lupus familiaris HMBS; Chlamydia trachomatis D/UW-3/CX hemC; Deinococcus radiodurans R1 = ATCC 13939 = DSM 20539 hemC; Drosophila melanogaster Hmbs; Fusobacterium nucleatum subsp. nucleatum ATCC 25586 hemC; Halobacterium salinarum NRC-1 hemC; Macaca mulatta HMBS; Methanocaldococcus jannaschii DSM 2661 hemC; Methanosarcina acetivorans C2A hemC; Mus musculus Hmbs; Mycobacterium tuberculosis H37Rv hemC; Pseudomonas aeruginosa PAO1 hemC; Pyrobaculum aerophilum str. IM2 hemC; Rattus norvegicus Hmbs; Saccharolobus solfataricus P2 hemC; Saccharomyces cerevisiae S288C HEM3; Schizosaccharomyces pombe 972h- hem3; Streptomyces coelicolor A3(2) hemC1, hemC2; Synechocystis sp. PCC 6803 substr. Kazusa hemC
Next: step 6

6. State transition
Inputs: hydroxymethylbilane
Outputs: H2O + uroporphyrinogen-III
Catalyst: Uroporphyrinogen-III synthase
Next: step 13, step 7

7. State transition
Inputs: uroporphyrinogen-III
Outputs: coproporphyrinogen III + 4 CO2
Catalyst: Uroporphyrinogen decarboxylase
Where:
  Uroporphyrinogen decarboxylase: family of Homo sapiens UROD; Aquifex aeolicus VF5 hemE; Arabidopsis thaliana HEME2, HEME1; Bacillus subtilis subsp. subtilis str. 168 hemE; Bos taurus UROD; Chlamydia trachomatis D/UW-3/CX hemE; Danio rerio urod; Deinococcus radiodurans R1 = ATCC 13939 = DSM 20539 hemE; Drosophila melanogaster Urod; Escherichia coli K-12 hemE; Gloeobacter violaceus PCC 7421 cobJ, hemE; Leptospira interrogans serovar Lai str. 56601 hemE; Macaca mulatta UROD; Mus musculus Urod; Neurospora crassa OR74A NCU02771; Pan troglodytes UROD; Rattus norvegicus Urod; Rhodopirellula baltica SH 1 uroD; Saccharomyces cerevisiae S288C HEM12; Schizosaccharomyces pombe 972h- hem12; Streptomyces coelicolor A3(2) hemE
Next: step 8, step 9

8. State transition
Inputs: coproporphyrinogen III
Outputs: protoporphyrinogen
Next: step 10

9. State transition
Inputs: coproporphyrinogen III + NADPH + 2 O2
Outputs: protoporphyrinogen + 2 H2O2 + 2 CO2 + NADP
Catalyst: Coproporphyrinogen Oxidase (oxygen dependent) | Coproporphyrinogen oxidase (oxygen independent)
Where:
  2 O2 = O2
  2 CO2 = 4 CO2
  Coproporphyrinogen Oxidase (oxygen dependent): family of Homo sapiens CPOX; Arabidopsis thaliana CPX1; Chlamydomonas reinhardtii CHLRE_02g085450v5; Drosophila melanogaster Coprox; Escherichia coli K-12 hemF; Mus musculus Cpox; Neurospora crassa OR74A NCU01546; Pan troglodytes CPOX; Pseudomonas aeruginosa PAO1 hemF; Rattus norvegicus Cpox; Saccharomyces cerevisiae S288C HEM13; Schizosaccharomyces pombe 972h- hem13; Synechocystis sp. PCC 6803 substr. Kazusa hemF
  Coproporphyrinogen oxidase (oxygen independent): family of Homo sapiens RSAD1; Aquifex aeolicus VF5 hemF; Arabidopsis thaliana ATHEMN1; Bacillus subtilis subsp. subtilis str. 168 hemW; Chlamydia trachomatis D/UW-3/CX hemN_1; Deinococcus radiodurans R1 = ATCC 13939 = DSM 20539 DR_0130; Escherichia coli K-12 hemW; Fusobacterium nucleatum subsp. nucleatum ATCC 25586 C7Y58_05860; Macaca mulatta RSAD1; Mus musculus Rsad1; Mycobacterium tuberculosis H37Rv hemW; Pan troglodytes RSAD1; Pseudomonas aeruginosa PAO1 PA0386; Streptomyces coelicolor A3(2) SCO2559; Synechocystis sp. PCC 6803 substr. Kazusa hemW; Thermotoga maritima MSB8 TM_1166
Next: step 10

10. State transition
Inputs: protoporphyrinogen + O2
Outputs: protoporphyrin IX + 2 H2O
Catalyst: Protoporphyrinogen oxidase
Where:
  Protoporphyrinogen oxidase: family of Homo sapiens PPOX; Bacillus subtilis subsp. subtilis str. 168 cgoX; Bos taurus PPOX; Canis lupus familiaris PPOX; Leptospira interrogans serovar Lai str. 56601 LA_4200; Macaca mulatta PPOX; Mus musculus Ppox; Pan troglodytes PPOX; Rattus norvegicus Ppox
Next: step 11

11. State transition
Inputs: protoporphyrin IX + Fe2+
Outputs: 2 H+ + protoheme
Catalyst: Ferrochelatase
Where:
  protoheme = Heme
  Ferrochelatase: family of Homo sapiens FECH; Anopheles gambiae 1271452; Aquifex aeolicus VF5 hemH; Arabidopsis thaliana FC2; Bacillus subtilis subsp. subtilis str. 168 cpfC; Bos taurus FECH; Bradyrhizobium diazoefficiens USDA 110 hemH; Chlamydia trachomatis D/UW-3/CX hemH; Danio rerio fech; Deinococcus radiodurans R1 = ATCC 13939 = DSM 20539 hemH; Drosophila melanogaster FeCH; Gallus gallus FECH; Mus musculus Fech; Mycobacterium tuberculosis H37Rv cpfC; Oryza sativa Japonica Group Os05g0361200; Pan troglodytes FECH; Pseudomonas aeruginosa PAO1 hemH; Rattus norvegicus Fech; Saccharomyces cerevisiae S288C HEM15; Schizosaccharomyces pombe 972h- hem15; Streptomyces coelicolor A3(2) cpfC; Synechocystis sp. PCC 6803 substr. Kazusa hemH
Next: step 12

12. State transition
Inputs: protoheme + FDP
Outputs: Heme + PPi
Catalyst: Protoheme IX farnesyl transferase
Where:
  Protoheme IX farnesyl transferase: family of Homo sapiens COX10; Anopheles gambiae AGAP008884; Aquifex aeolicus VF5 ctaB; Arabidopsis thaliana PPT1, COX10; Bacillus subtilis subsp. subtilis str. 168 ctaB2, ctaB1; Bradyrhizobium diazoefficiens USDA 110 ctaB; Caenorhabditis elegans cox-10; Deinococcus radiodurans R1 = ATCC 13939 = DSM 20539 ctaB; Drosophila melanogaster Cox10; Escherichia coli K-12 cyoE; Halobacterium salinarum NRC-1 ctaB; Macaca mulatta COX10; Mus musculus Cox10; Mycobacterium tuberculosis H37Rv ctaB; Oryza sativa Japonica Group Os01g0527700; Pan troglodytes COX10; Pseudomonas aeruginosa PAO1 cyoE1, cyoE2; Saccharolobus solfataricus P2 ctaB; Saccharomyces cerevisiae S288C COX10; Schizosaccharomyces pombe 972h- cox10; Streptomyces coelicolor A3(2) ctaB; Synechocystis sp. PCC 6803 substr. Kazusa ctaB

13. State transition
Inputs: SAM + uroporphyrinogen-III
Outputs: dihydrosirohydrochlorin + SA-homocysteine
Catalyst: Uroporphyrinogen methyltransferase
Where:
  Uroporphyrinogen methyltransferase: family of Aquifex aeolicus VF5 cobA; Arabidopsis thaliana UPM1; Bacillus subtilis subsp. subtilis str. 168 sumT, nasF; Deinococcus radiodurans R1 = ATCC 13939 = DSM 20539 DR_A0011; Fusobacterium nucleatum subsp. nucleatum ATCC 25586 cobA; Gloeobacter violaceus PCC 7421 cobA, hemD; Leptospira interrogans serovar Lai str. 56601 LA_4218; Methanosarcina acetivorans C2A MA_3033; Neurospora crassa OR74A NCU00602; Rhodopirellula baltica SH 1 hemD; Saccharomyces cerevisiae S288C MET1; Schizosaccharomyces pombe 972h- SPCC1739.06c; Streptomyces coelicolor A3(2) SCO1553
Next: step 14

14. State transition
Inputs: dihydrosirohydrochlorin + NAD
Outputs: sirohydrochlorin + NADH
Catalyst: Dimethylporphyrinogen dehydrogenase
Next: step 15

15. State transition
Inputs: sirohydrochlorin + Fe2+
Outputs: 2 H+ + siroheme
Catalyst: Siroheme ferrochelatase

Participating genes (11): ALAD, COX10, CPOX, EARS2, EPRS1, FECH, HMBS, PPOX, QARS1, RSAD1, UROD